Possible mechanism of artemisinin mediated neuroprotection against AB1-42-induced injury in neuronal cells and in 3xTg mice
Artemisinin Improved Neuronal Functions in Alzheimer's Disease Animal Model 3xtg Mice and Neuronal Cells via Stimulating the ERK/CREB Signaling Pathway. Xia Zhao, et al. Aging Dis. 2020 Jul;11(4):801-819. PMC7390534, Figure 10

The possible mechanism of artemisinin mediated neuroprotection against Aβ1-42-induced injury in neuronal cells and in 3xTg mice. Artemisinin stimulated ERK1/2 phosphorylation in neuronal cells and the brain of 3xTg mice, which results in activation of CREB/Bcl-2 survival pathway and inhibit apoptosis pathway. This process may reduce oxidative stress, correction of mitochondrial dysfunction. In addition, artemisinin also reduced the inflammatory release and reduced the deposition of amyloid plaques and neurofibrillary tangles.

Automatic matches of the figure's words to Homo sapiens gene names (unchecked): ETFA, BAX, ATF2, CREB5, CREB3, CREB3L3, ATF1, CREB1, CREM, CREB3L2, CREB3L1, CREB3L4
